Reaction catalysed:
- Hydrolysis of (1->6)-alpha-D-glucosidic linkages in alpha- and beta-limit dextrins of amylopectin and glycogen, and in amylopectin and pullulan
Pathways recorded on its proteins:
- Glycan biosynthesis; starch biosynthesis (1)
- Glycan degradation; starch degradation (1)

Swiss-Prot proteins (1 in 1 organisms):
- Arabidopsis thaliana (Mouse-ear cress): PU1 (Q8GTR4)

This is EC 3.2.1.142, limit dextrinase.
Other names: amylopectin-1,6-glucosidase; R-enzyme
Class: Hydrolases (EC 3.-.-.-) > Glycosylases (EC 3.2.-.-) > Glycosidases, i.e. enzymes hydrolyzing O- and S-glycosyl compounds (EC 3.2.1.-)
Comments:
- Plant enzymes with little or no action on glycogen.
- Action on amylopectin is incomplete, but action on alpha-limit dextrins is complete.
- Maltose is the smallest sugar it can release from an alpha-(1->6)-linkage.
